# 1-Methyl-6-phenyl-1H-imidazo[4,5-b]pyridin-2-amine
Organism: Homo sapiens

Receptors in cell-cell communication lists:
1. ESR1 (Estrogen receptor): listed by MetaLinksDB; metabolite binding; score 958; metabolite activation